McArdle disease Scheme
McArdle Disease: New Insights into Its Underlying Molecular Mechanisms. Francisco Llavero, et al. Int J Mol Sci. 2019 Dec;20(23):5919. PMC6929006, F4

McArdle disease Scheme. McArdle disease, also referred to as myophosphorylase deficiency or type V glycogen storage disease, is a recessive inherited disorder characterized by an inability to metabolize glycogen due to the absence of a functional myophosphorylase (PYGM). Patients lack sufficient glucose-1-phosphate (G1P) monomers needed for glycolysis and the hexosamine biosynthetic pathway (HBP). This results in lower ATP and, consequently, lower muscle contraction, as well as in lower post-translational modifications by O-GlcNAcylation in comparison to normal conditions. PTM: post-translational modification; O-GlcNAc, β-linked N-acetylglucosamine.
